Glycogen synthase kinase 3 modulates the function of key signaling proteins in the wnt pathway
Emerging Roles of Glycogen Synthase Kinase 3 in the Treatment of Brain Tumors. Caroline N. Mills, et al. Front Mol Neurosci. 2011;4:47. PMC3223722, F1

Text mining of the figure suggests these Homo sapiens genes: CTNNB1, APC, MYC
